MNXR96938: Crotonobetaine transport in via ABC system

Reaction: H(+) [side 1] + ADP [side 1] + Crotonobetaine [side 1] + phosphate [side 1] = ATP [side 1] + Crotonobetaine [side 2] + H2O [side 1]
Mass and charge balanced. Transport between compartments.
Compounds:
- H(+) (MNXM1; mnx:PROTON), H, charge 1, SMILES [H+]
- ADP (MNXM40333; chebi:456216), C10H12N5O10P2, charge -3, SMILES NC1=NC=NC2=C1N=CN2[C@@H]1O[C@H](COP(=O)([O-])OP(=O)([O-])[O-])[C@@H](O)[C@H]1O
- Crotonobetaine (MNXM730037; biggM:ctbt)
- phosphate (MNXM9; chebi:43474), HO4P, charge -2, SMILES [H]OP(=O)([O-])[O-]
- ATP (MNXM3; chebi:30616), C10H12N5O13P3, charge -4, SMILES NC1=NC=NC2=C1N=CN2[C@@H]1O[C@H](COP(=O)([O-])OP(=O)([O-])OP(=O)([O-])[O-])[C@@H](O)[C@H]1O
- H2O (WATER; mnx:WATER), H2O, charge 0, SMILES [H]O[H]

The same reaction in each source database:
- BiGG CTBTabc (Crotonobetaine transport in via ABC system): ADP C10H12N5O10P2 [cytosol] + Crotonobetaine [cytosol] + H+ [cytosol] + Phosphate [cytosol] = ATP C10H12N5O13P3 [cytosol] + H2O H2O [cytosol] + Crotonobetaine [extracellular]
- BiGG CTBTabcpp (Crotonobetaine transport via ABC system (periplasm)): ADP C10H12N5O10P2 [cytosol] + Crotonobetaine [cytosol] + H+ [cytosol] + Phosphate [cytosol] = ATP C10H12N5O13P3 [cytosol] + H2O H2O [cytosol] + Crotonobetaine [periplasm]
